N,N-dimethylaniline
Sus scrofa, Comparative Toxicogenomics Database, MeSH C015157

Interactions in context:
- FMO1 protein results in increased metabolism of N,N-dimethylaniline (PMID 6439199)
